Desoximetasone
Homo sapiens, Comparative Toxicogenomics Database, MeSH D003899

Interactions in context:
- Desoximetasone inhibits the reaction [SLC22A2 protein results in increased uptake of 4-(4-dimethylaminostyryl)-1-methylpyridinium] (PMID 21599003)
